Pathway figure: Protective effects of farrerol on CDDP-induced AKI and the underlying mechanism
Paper: Farrerol Attenuates Cisplatin-Induced Nephrotoxicity by Inhibiting the Reactive Oxygen Species-Mediated Oxidation, Inflammation, and Apoptotic Signaling Pathways. Ning Ma, et al. Front Physiol. 2019;10:1419. PMC6901966, F10
Possible Homo sapiens genes, matched automatically to the figure's text: NOX4, KEAP1, BAX, NLRP3

Caption: Protective effects of farrerol on CDDP-induced AKI and the underlying mechanism. Cisplatin enters the kidney and induces the production of a large amount of ROS. On the one hand, ROS can directly cause oxidative stress, and on the other hand, ROS activate NF-κB and p53 via the MAPK pathway and thereby induce changes in inflammation and apoptosis. Farrerol alleviates the generation of ROS by activating Nrf2, which in turn regulates the oxidation, inflammation, and apoptosis signaling pathways.
